2 reactions in ModelSEED biochemistry, ordered through shared intermediates.

1. Lycopene => gamma-Carotene
  carotenoid beta-end group lyase (decyclizing), rxn03646; EC 5.5.1.19
2. gamma-Carotene => beta-Carotene
  carotenoid beta-end group lyase (decyclizing), rxn11574; EC 5.5.1.19

The MetaCyc pathway above is β-carotene biosynthesis.
Classes: Isorenieratene Biosynthesis; C40 Carotenoid Biosynthesis; Tetraterpenoid Biosynthesis; Carotenoid Biosynthesis; Terpenoid Biosynthesis; Secondary Metabolite Biosynthesis
Contained in: isorenieratene biosynthesis I (actinobacteria); β-carotene biosynthesis (engineered); superpathway of carotenoid biosynthesis in plants